Organism: Mus musculus
Source: miRTarBase
Content: experimentally tested microRNA to target interactions; genes are those of the organism named

Repressed targets with strong evidence (1):
- Meox2 (mesenchyme homeobox 2): Luciferase reporter assay, qRT-PCR, Western blot; PMID 21941297

Weak evidence from HITS-CLIP, PMID 21258322 (3):
- Homez (homeodomain leucine zipper-encoding gene)
- Inpp5e (inositol polyphosphate-5-phosphatase E)
- Map3k12 (mitogen-activated protein kinase kinase kinase 12)

Weak evidence from HITS-CLIP, PMID 23142080 (3):
Fgfr1op2, Nfia, Timp2

Weak evidence from HITS-CLIP, PMID 23597149 (2):
Mup13 Mup7

Weak evidence from HITS-CLIP, PMID 25083871 (6):
Arrdc3 Snx27 Kdm2a Acbd5 Tmem25 Ubap2l

microRNA: mmu-miR-721
